Ortholog: protein lin-28
KEGG ortholog K18754
Symbol: LIN28

## Functional classification
KEGG Orthology (KO) > Brite Hierarchies > Protein families: genetic information processing > Messenger RNA biogenesis
Messenger RNA biogenesis > Eukaryotic type > mRNA surveillance and transport factors > mRNA cycle factors > Common to processing body (P body) and stress granule

## Genes in model organisms
Homo sapiens (human): LIN28B, LIN28A
Mus musculus (house mouse): Lin28b, Lin28a
Drosophila melanogaster (fruit fly): lin-28
Caenorhabditis elegans (nematode): lin-28
Rattus norvegicus (rat): Lin28a, Lin28b
Danio rerio (zebrafish): lin28b, lin28ab, lin28aa

## References
Heo I et al. TUT4 in concert with Lin28 suppresses microRNA biogenesis through pre-microRNA uridylation. Cell 138:696-708 (2009) doi:10.1016/j.cell.2009.08.002
Heo I et al. Lin28 mediates the terminal uridylation of let-7 precursor MicroRNA. Mol Cell 32:276-84 (2008) doi:10.1016/j.molcel.2008.09.014
